Human-GEM: Glyoxylate and dicarboxylate metabolism
Organism: Homo sapiens
1 reaction and 2 genes.

1. hydrogen-peroxide:hydrogen-peroxide oxidoreductase, EC 1.11.1.6
   2 H2O2 => 2 H2O + O2  (peroxisome)
   Genes: CAT or ABTB2
   Evidence: PMID 12054464, 1657986
   Rhea 20310; KEGG R00009; MetaNetX MNXR96455